Identification of differentially expressed genes involved in amino acid and lipid accumulation of winter turnip rape (Brassica rapa L.) in response to cold stress
Identification of differentially expressed genes involved in amino acid and lipid accumulation of winter turnip rape (Brassica rapa L.) in response to cold stress. Yan Fang, et al. PLoS One. 2021;16(2):e0245494. PMC7870078, F5

The images showed that the genes involved in fatty acid synthesis were mapped to the reference pathway using KEGG. The genes annotated in KEGG map were highlighted with red texts and red arrows. The blue box in each pathway showed the expression tendency of genes in two cultivars. The red on the blue box shows upregulated, the green indicates downregulated.

Automatic matches of the figure's words to Homo sapiens gene names (unchecked): OAT, AASS, AGXT
